Kinetic measurements of one enzymatic reaction
Gentiana triflora: anthocyanin 3'-O-beta-glucosyltransferase (EC 2.4.1.238).
  forward direction; rate law Competitive inhibition; recombinant; pH 8.5, 30 °C; concentration(UDP) 0 to 0.005 M, concentration(UDP-D-glucose) 0.001 M, Ki(UDP) 0.00076 M, concentration(Delphinidin 3,5-di-O-glucoside) 0.00025 M
Also curated for: Gentiana triflora EC 2.4.1.238 anthocyanin 3'-O-beta-glucosyltransferase (PMID 12857844).

Reaction: UDP-D-glucose + Delphinidin 3,5-di-O-glucoside <-> UDP + Delphinidin 3,3',5-tri-O-beta-glucoside (SABIO-RK)
MetaNetX Reaction: MNXR152116